NMUR1: pathway-derived functional interactions
Reactome functional interaction network. Organism: Homo sapiens.

NMUR1 is acted on by [catalysis, shared input] CYSLTR1, CYSLTR2.
NMUR1 is functionally linked, without direction, to [same complex, shared input] GNA11, GNA14, GNA15, GNAI1, GNAI2, GNAI3, GNAQ, GNAT3, GNB1, GNG2, NMU.
NMUR1 is inhibited by (-) [inhibition] GPSM1, GPSM3.